Caption: Strategies used for identification of plant metabolic clusters. (a) Biochemical characterization of one or more pathway steps in the pregenome era. The existence of clustering may then become apparent once genome sequence data for the species of interest is available. (b) Investigation of induced or natural variation in a trait provides genetic evidence for a multigene locus. The relevant region is then further defined by mapping. The underlying cluster is identified by assembly and sequencing of bacterial artificial chromosome (BAC) contigs spanning the region (in the absence of genome sequence information) or by exploiting available genome sequence data in the region of the locus. (c) Discovery of metabolic clusters for new pathways by genome mining. Physical clustering of genes implicated in a specialized metabolic pathway in combination with transcriptomics data enables the delineation of new candidate metabolic gene clusters.
Paper: Plant metabolic clusters – from genetics to genomics. Hans-Wilhelm Nützmann, et al. New Phytol. ;211(3):771-789. PMC5449196, F8
Pathway figure: Strategies used for identification of plant metabolic clusters
